Enzyme: FAK2
Species: Rattus norvegicus
Database: iPTMnet
Note: the organism is that of the substrates

Substrates (phosphorylation sites) (1):
- Src (SRC proto-oncogene, non-receptor tyrosine kinase): Y419 (UniProt); PMID 8849729
